Possible Homo sapiens genes, matched automatically to the figure's text: MAPK12, MAPK10, OGN, PRKCB, MAPK1, MAX, MAP2K6, MAPK14, PRKCH, NRAS, MAPK11, MAPK9, MAPK13, BRAF, CASP1, CASP2, MAP2K3, MAP2K7, MAP2K4, MAPT, TGFB3, TMEM37, MEA1, MAP3K1, NGF, DUSP1, DUSP10, ECSIT, EGF, MAP2K5, TGFB1, TGFB2, PPP3CC, MAPKAPK5, PRKACA, HEPH, MAP4K4, TNFRSF9, MAPK8, JUN, SLC6A7, RHOG, PORCN, MAPK3, RAC3, RASAL3, RASAL1, RASAL2, RASGRP1, PPP6R3, SET, SRF, TAB1, DAXX, SLC26A3, DUSP2, GNA12, DUSP3, DUSP4, DUSP5, DUSP6, PAK1, ELK1, AKT3, GRB2, GADD45A, GCK, IRF6, MAP3K12, AKT2, BDNF, RAC2, AK2, CDC25A, FLNA, CDC25B, AKT1, RAC1, CDC25C, FASTK, FAS

Caption: Differential expression of genes involved in MAPK signaling pathway in mouse ovaries. Up-regulated and down-regulated genes are indicated in red and green, respectively. The changes in gene expression levels are color-coded.
Paper: A Comprehensive Transcriptomic Analysis of Infant and Adult Mouse Ovary. Linlin Pan, et al. Genomics Proteomics Bioinformatics. 2014 Oct;12(5):239-248. PMC4411413, SF2
Pathway figure: Differential expression of genes involved in MAPK signaling pathway in mouse ovaries
